Type: chemical
Organism: Homo sapiens

Targets:
- [this chemical] up-regulates the activity of GPR174 by chemical activation. PMID 31160049
- [this chemical] up-regulates the activity of GPR34 by chemical activation. PMID 31160049
- [this chemical] up-regulates the activity of P2RY10 by chemical activation. PMID 31160049

Regulator: lysophosphatidylserine 14:0(1-)
Identifier: CHEBI:72402